MNXR117690: reaction in the MetaNetX namespace

Reaction: pyrethrin I (MNXM21405) + CoA (MNXM727276) = (Z,S)-pyrethrolone (MNXM9514) + (1R,3R)-chrysanthemoyl-CoA (MNXM97357)
Mass and charge balanced.
Compounds:
- pyrethrin I (MNXM21405; chebi:27815), C21H28O3, charge 0, SMILES C=C/C=C\CC1=C(C)[C@@H](OC(=O)[C@@H]2[C@@H](C=C(C)C)C2(C)C)CC1=O
- CoA (MNXM727276; chebi:57287), C21H32N7O16P3S, charge -4, SMILES CC(C)(COP(=O)([O-])OP(=O)([O-])OC[C@H]1O[C@@H](N2C=NC3=C2N=CN=C3N)[C@H](O)[C@@H]1OP(=O)([O-])[O-])[C@@H](O)C(=O)NCCC(=O)NCCS
- (Z,S)-pyrethrolone (MNXM9514; chebi:39111), C11H14O2, charge 0, SMILES C=C/C=C\CC1=C(C)[C@@H](O)CC1=O
- (1R,3R)-chrysanthemoyl-CoA (MNXM97357; chebi:143950), C31H46N7O17P3S, charge -4, SMILES CC(C)=C[C@@H]1[C@@H](C(=O)SCCNC(=O)CCNC(=O)[C@H](O)C(C)(C)COP(=O)([O-])OP(=O)([O-])OC[C@H]2O[C@@H](N3C=NC4=C3N=CN=C4N)[C@H](O)[C@@H]2OP(=O)([O-])[O-])C1(C)C

The same reaction in each source database:
- MetaCyc RXN-12678: (S)-pyrethrolone + (R,R)-chrysanthemoyl CoA => pyrethrin I + coenzyme A
- Rhea 60744: (Z,S)-pyrethrolone + (1R,3R)-chrysanthemoyl-CoA = pyrethrin I + CoA
- ModelSEED rxn41319: (S)-pyrethrolone + (1R,3R)-chrysanthemoyl CoA = CoA + Pyrethrin I
